P2Y purinoceptor 1 (gene P2RY1, UniProt P48042, BMDBP01342)

Organism: Bos taurus
Type: enzyme
General function: Involved in purinergic nucleotide receptor activity, G-
Specific function: Receptor for extracellular adenine nucleotides such as ADP (PubMed:7626079). In platelets, binding to ADP leads to mobilization of intracellular calcium ions via activation of phospholipase C, a change in platelet shape, and ultimately platelet aggregation (By similarity).

Associated metabolites:
Adenine; 7-Methyladenine